Reaction: L-PGDS + 9,11-Dideoxy-9alpha,11alpha-methanoepoxy prostaglandin F2alpha = Enzyme-ligand complex
Not balanced or not checked.
Compounds:
- L-PGDS (MNXM1100157; sabiorkM:31010)
- 9,11-Dideoxy-9alpha,11alpha-methanoepoxy prostaglandin F2alpha (MNXM819756; sabiorkM:31011), C21H34O4, charge 0, SMILES CCCCC[C@H](O)/C=C/[C@@H]1[C@@H](C/C=C\CCCC(=O)O)[C@H]2CO[C@@H]1C2
- Enzyme-ligand complex (MNXM162296; sabiorkM:29030)

The same reaction in each source database:
- SABIO-RK: L-PGDS + 9,11-Dideoxy-9alpha,11alpha-methanoepoxy prostaglandin F2alpha = Enzyme-ligand complex

Names: prostaglandin-D synthase
EC numbers: 5.3.99.2 (prostaglandin-D synthase)
Source identifiers: SABIO-RK 14983
MetaNetX MNXR172780
